MNXR166921: reaction in the MetaNetX namespace

Reaction: CDP-N,N-dimethylethanolamine + a 1,2-diacyl-sn-glycerol = CMP + H(+) + a 1,2-diacyl-sn-glycero-3-phospho-N,N-dimethylethanolamine
Mass and charge balanced.
Compounds:
- CDP-N,N-dimethylethanolamine (MNXM10899; chebi:65117), C13H23N4O11P2, charge -1, SMILES C[NH+](C)CCOP(=O)([O-])OP(=O)([O-])OC[C@H]1O[C@@H](N2C=CC(N)=NC2=O)[C@H](O)[C@@H]1O
- a 1,2-diacyl-sn-glycerol (MNXM1108364; chebi:17815), C5H6O5*2, charge 0, SMILES [*]C(=O)OC[C@H](CO)OC([*])=O
- CMP (MNXM1103302; chebi:60377), C9H12N3O8P, charge -2, SMILES NC1=NC(=O)N([C@@H]2O[C@H](COP(=O)([O-])[O-])[C@@H](O)[C@H]2O)C=C1
- H(+) (MNXM1; mnx:PROTON), H, charge 1, SMILES [H+]
- a 1,2-diacyl-sn-glycero-3-phospho-N,N-dimethylethanolamine (MNXM32125; chebi:64572), C9H16NO8P*2, charge 0, SMILES [*]C(=O)OC[C@H](COP(=O)([O-])OCC[NH+](C)C)OC([*])=O

The same reaction in each source database:
- Rhea 33775: CDP-N,N-dimethylethanolamine + a 1,2-diacyl-sn-glycerol = a 1,2-diacyl-sn-glycero-3-phospho-N,N-dimethylethanolamine + CMP + H(+)
